A KEGG ortholog group

[Diseases]
Hypogonadotropic hypogonadism (H00255)

[Functional classification]
KEGG Orthology (KO) > Not Included in Pathway or Brite > Unclassified: signaling and cellular processes > Signaling proteins

The ortholog described above: NMDA receptor synaptonuclear signaling and neuronal migration factor
KEGG ortholog K23844
Symbol: NSMF

[Genes in model organisms]
Homo sapiens (human): NSMF
Mus musculus (house mouse): Nsmf
Rattus norvegicus (rat): Nsmf
Danio rerio (zebrafish): nsmfa, nsmfb

[References]
Miura K et al. Characterization of the human nasal embryonic LHRH factor gene, NELF, and a mutation screening among 65 patients with idiopathic hypogonadotropic hypogonadism (IHH). J Hum Genet 49:265-8 (2004) doi:10.1007/s10038-004-0137-4
